MNXR198719: 2,5-dichloro-p-quinol monooxygenase

Reaction: FADH2 (MNXM1105762) + 2,5-dichlorohydroquinone (MNXM2915) + O2 (MNXM735438) = 5-chlorohydroxyquinone (MNXM1363478) + FAD (MNXM1364149) + chloride (MNXM735978) + H2O (WATER)
Mass and charge balanced.
Compounds:
- FADH2 (MNXM1105762; chebi:58307), C27H33N9O15P2, charge -2, SMILES CC1=CC2=C(C=C1C)N(C[C@H](O)[C@H](O)[C@H](O)COP(=O)([O-])OP(=O)([O-])OC[C@H]1O[C@@H](N3C=NC4=C3N=CN=C4N)[C@H](O)[C@@H]1O)C1=C(N2)C(=O)NC(=O)N1
- 2,5-dichlorohydroquinone (MNXM2915; chebi:27545), C6H4Cl2O2, charge 0, SMILES OC1=CC(Cl)=C(O)C=C1Cl
- O2 (MNXM735438; chebi:15379), O2, charge 0, SMILES O=O
- 5-chlorohydroxyquinone (MNXM1363478; seedM:cpd23796), C6H2ClO3, charge -1, SMILES O=C1C=C(Cl)C(=O)[CH-]C1=O
- FAD (MNXM1364149; chebi:57692), C27H33N9O15P2, charge 0, SMILES CC1=CC2=C(C=C1C)N(C[C@H](O)[C@H](O)[C@H](O)COP(=O)(O)OP(=O)(O)OC[C@H]1O[C@@H](N3C=NC4=C3N=CN=C4N)[C@H](O)[C@@H]1O)C1=NC(=O)NC(=O)C1=N2
- chloride (MNXM735978; chebi:17996), Cl, charge -1, SMILES [Cl-]
- H2O (WATER; mnx:WATER), H2O, charge 0, SMILES [H]O[H]
EC numbers: 1.14.14.-

The same reaction in each source database:
- ModelSEED rxn20879 (2,5-dichloro-p-quinol monooxygenase; RXN-10135.c): O2 + FADH2 + 2,5-DCHQ = H2O + FAD + 2 H+ + Cl- + 5-chlorohydroxyquinone
